Ortholog: (+)-cis,trans-nepetalactol synthase
KEGG ortholog K23862
Symbol: NEPS2
EC: 5.5.1.34

Reactions catalysed
  (S)-8-Oxocitronellyl enol <=> cis-trans-Nepetalactol (R12520)

Pathways
  Monoterpenoid biosynthesis (map00902)
  Metabolic pathways (map01100)
  Biosynthesis of secondary metabolites (map01110)

Functional classification
  Enzymes > 5. Isomerases > 5.5  Intramolecular lyases > 5.5.1  Intramolecular lyases (only sub-subclass identified to date) > 5.5.1.34  (+)-cis,trans-nepetalactol synthase

References
  Lichman BR et al. Uncoupled activation and cyclization in catmint reductive terpenoid biosynthesis. Nat Chem Biol 15:71-79 (2019) doi:10.1038/s41589-018-0185-2
